EC 4.2.1.84: nitrile hydratase (BRENDA) (part 10 of 13)
Reaction: an aliphatic amide = A nitrile + H2O

pH optimum:
- 5.5-7.5 (recombinant NHase with modified start codon only); Nocardia sp. [Yu 2006]
- 5.5-8.5 (wild type NHase); Nocardia sp. [Yu 2006]
- 6; Brevibacterium sp. [Moreau 1993]
- 6-7.5; Rhodococcus pyridinivorans [Kohyama 2006]
- 6-8; Corynebacterium nitrilophilus [Amarant 1989]
- 6-8.5; Rhodococcus equi [Rzeznicka 2010]
- 6.5; Rhodococcus rhodochrous, Klebsiella oxytoca [Tauber 2000, Guo 2015]
- 6.5 (assay at); Streptomyces rimosus [Nelp 2014]
- 6.5-6.8; Rhodococcus rhodochrous [Nagasawa 1991]
- 6.5-9; Brevundimonas diminuta [Kohyama 2006]
- 6.7 (assay at); Pseudomonas putida [Brodkin 2011]
- 6.9-7.2 (NilFe, NilCo); Comamonas testosteroni [Sari 2007]
- 7; Brevibacterium sp., Rhodococcus sp., Rhodococcus rhodochrous, Pseudomonas chlororaphis, Aeribacillus pallidus, Sinorhizobium meliloti [Bui 1984, Kaakeh 1991, Yamada 1996, Yamada 1986, Chiyanzu 2010, Sun 2016b]
- 7 (assay at); Rhodopseudomonas palustris, Microbacterium imperiale, Rhodococcus erythropolis, Rhodococcus equi, Rhodococcus ruber, Pseudonocardia thermophila, Bacillus sp. (in: Bacteria) [Black 2010, Cantarella 2010, Kamble 2010, Gumataotao 2013, Chen 2012]
- 7 (bioconversion in cells in a bioreactor); Microbacterium imperiale [Cantarella 2011]
- 7 (hydration of p-hydroxybenzylcyanide, 3,4,5-trimethoxybenzonitrile, p-aminobenzonitrile and o-chlorobenzonitrile); Nocardia sp. [Wang 2007b]
- 7-7.2; Arthrobacter sp. [Asano 1982]
- 7-7.5; Nocardia sp., Mesorhizobium sp. [Wang 2006, Feng 2008]
- 7-8.4; Rhodococcus rhodochrous [Kashiwagi 2004]
- 7.2; Rhodococcus sp. [Wang 2007a]
- 7.2-7.8; Pseudomonas putida [Payne 1997]
- 7.4 (assay at); Rhodococcus rhodochrous [Cheng 2018b, Lan 2017]
- 7.4 (assay at, in vivo in cells); Rhodococcus ruber [Ma 2010]
- 7.5; Rhodococcus sp., Corynebacterium pseudodiphtheriticum, Pseudomonas chlororaphis, Rhodococcus erythropolis [Hjort 1990, Li 1992, Nagasawa 1987b, Choi 2008]
- 7.5 (H-NHase activity assay at); Rhodococcus rhodochrous [Zhou 2010]
- 7.5 (assay at); Rhodococcus sp., Sinorhizobium meliloti, Agrobacterium tumefaciens, Rhizobium leguminosarum, Mesorhizobium loti, Pseudomonas putida, Comamonas testosteroni, Pseudonocardia thermophila [Taniguchi 2008, Kobayashi 1995, Cui 2014, Martinez 2014, Liu 2014]
- 7.5 (hydration of acrylonitrile, indole-3-acetonitrile, p-chlorobenzonitrile and 3-cyanopyridine); Nocardia sp. [Wang 2007b]
- 7.5 (narrow optimum, about 20% of maximal activity at pH 7.0 and about 40% at pH 8.0, profile overview); Pseudomonas sp. [Duca 2014]
- 7.5 (substrate: 2,2-dimethylcyclopropanecarbonitrile); Rhodococcus erythropolis [Yeom 2007]
- 7.6 (assay at); Pseudonocardia thermophila [Miyanaga 2004]
- 7.8; Aplysina cavernicola [Lipowicz 2013]
- 8; Agrobacterium tumefaciens, Rhodococcus rhodochrous, Pseudomonas putida [Kobayashi 1996, Prasad 2009, Pei 2014]
- 8 (around pH 8.0); Nitriliruptor alkaliphilus [Van Pelt 2009]
- 8 (assay at); Rhodococcus sp., Rhodococcus erythropolis, Raoultella terrigena, Klebsiella oxytoca [van Pelt 2008, Vejvoda 2011]
- 8 (assay at, in vivo); Rhodococcus erythropolis [Kamble 2008]
- 8 (the optimum nitrile hydratase activity is observed in the Tris-HCl buffer at a pH of 8.0); Serratia marcescens [Jin 2010]
- 8-8.5; Corynebacterium sp. [Tani 1989]
- 8.8 (H-NHase); Rhodococcus rhodochrous [Wieser 1998]
- 9; Rhodococcus sp. [Okamoto 2007]

pH range:
- different buffer systems including phthalate, phosphate and borax buffer are tested for influence on hydration of acrylonitrile; Nocardia sp. [Wang 2007b]
- 4-12 (pH profile of soluble and immobilized enzymes, overview); Rhodococcus sp. [van Pelt 2008]
- 5-10; Rhodococcus pyridinivorans [Kohyama 2006]
- 5-8 (about 50% of activity maximum at pH 5, about 60% of activity maximum at pH 8); Rhodococcus rhodochrous [Nagasawa 1991]
- 5-9 (about 60% of activity maximum at pH 5, about 55% of activity maximum at pH 9); Rhodococcus sp. [Kaakeh 1991]
- 5.1-8.7 (about 50% of maximum activity); Bacillus sp. (in: Bacteria) [Pereira 1998]
- 5.5-10 (activity drops sharply below pH 5.5 and above pH 10.0); Rhodococcus sp. [Okamoto 2007]
- 5.5-11 (sharp drop of activity below pH 5.5, moderate decrease of activity at pH 8-11); Corynebacterium nitrilophilus [Amarant 1989]
- 5.5-9 (pH 5.5: about 60% of maximal activity, pH 9.0: about 60% of maximal activity); Klebsiella oxytoca [Guo 2015]
- 6-10; Brevundimonas diminuta [Kohyama 2006]
- 6-10 (activity range, profile overview); Pseudomonas putida [Pei 2014]
- 6-10 (hydration of acrylonitrile, pH); Nocardia sp. [Wang 2007b]
- 6-8; Nocardia sp. [Wang 2006]
- 6-8.3 (about 50% of activity maximum at pH 6, about 35% of activity maximum at pH 8.3); Rhodococcus sp. [Hjort 1990]
- 6-8.5 (H-NHase); Rhodococcus rhodochrous [Wieser 1998]
- 6-9; Rhodococcus rhodochrous [Kashiwagi 2004]
- 6-9 (pH 6.0: about 60% of maximal activity, pH 9.0: about 50% of maximal activity); Sinorhizobium meliloti [Sun 2016b]
- 6.4-7.6 (pH 4.0: no NHase activity); Rhodococcus sp. [Wang 2007a]
- 6.5-9.5; Rhodococcus rhodochrous [Prasad 2009]
- 7-8.5 (pH 7.0: about 80% of maximal activity, pH 8.5: about 75% of maximal activity); Rhodococcus erythropolis [Choi 2008]
- 7-9; Rhodococcus erythropolis [Brandao 2004]
- 7.2-7.6 (hydration of acrylonitrile at 25°C, rapid decrease of activity below pH 6.4); Rhodococcus sp. [Song 2007b]

Temperature optimum:
- Arrhenius plot: activation energy: 90.2 kJ/mol (substrate acrylonitrile), evaluation in the temperatur range from 5 to 30 °C; Rhodococcus sp. [Wang 2007a]
- assay at; Pseudomonas putida [Brodkin 2011]
- reaction activation energy of the recombinant NHase with modified start codon is 24.4 +/- 0.5 kJ/mol, this is 37.2% of wild type NHase; Nocardia sp. [Yu 2006]
- 20 °C (H-NHase activity assay at); Rhodococcus rhodochrous [Zhou 2010]
- 20 °C (YHJ3); Rhodococcus erythropolis [Song 2007c]
- 20 °C (assay at); Brevibacterium sp., Microbacterium imperiale, Rhodococcus erythropolis, Pseudomonas putida, Comamonas testosteroni, Pseudonocardia thermophila [Nagasawa 1986, Cantarella 2010, Kamble 2010, Cui 2014, Liu 2014]
- 20 °C (with propionitrile and acrylonitrile as substrates); Pseudomonas chlororaphis [Nagasawa 1987b]
- 21 °C (assay at); Rhodococcus sp. [van Pelt 2008]
- 22 °C (assay at room temperature); Homo sapiens [O'Toole 2009]
- 25 °C; Corynebacterium pseudodiphtheriticum, Agrobacterium tumefaciens, Rhodococcus erythropolis [Li 1992, Kobayashi 1996, Choi 2008]
- 25 °C (YHJ1); Rhodococcus erythropolis [Song 2007c]
- 25 °C (assay at); Pseudonocardia thermophila, Rhodococcus equi, Rhodococcus rhodochrous [Miyanaga 2004, Martinez 2014, Gumataotao 2013, Lan 2017]
- 25 °C (assay at, in vivo); Rhodococcus erythropolis [Kamble 2008]
- 25 °C (hydration of acrylonitrile); Rhodococcus sp. [Song 2007b]
- 28 °C; Nocardia sp. [Wang 2007b]
- 28 °C (assay at); Rhodococcus erythropolis, Raoultella terrigena, Klebsiella oxytoca, Rhodococcus ruber, Pseudonocardia thermophila, Bacillus sp. (in: Bacteria) [Vejvoda 2011, Chen 2012]
- 28 °C (assay at, in vivo in cells); Rhodococcus ruber [Ma 2010]
- 30 °C; Rhodococcus sp., Rhodococcus equi [Wang 2007a, Rzeznicka 2010]
- 30 °C (assay at); Rhodopseudomonas palustris, Rhodococcus qingshengii, Alcaligenes faecalis, Bacillus subtilis, Serratia marcescens, Rhodococcus sp., Rhodococcus ruber, Rhodococcus boritolerans [Black 2010, Lin 2011, Lin 2012]
- 30 °C (substrate: 2,2-dimethylcyclopropanecarbonitrile); Rhodococcus erythropolis [Yeom 2007]
- 30-35 °C; Brevundimonas diminuta [Kohyama 2006]
- 35 °C; Arthrobacter sp., Brevibacterium sp., Rhodococcus rhodochrous, Pseudomonas putida, Klebsiella oxytoca [Asano 1982, Moreau 1993, Nagasawa 1991, Kashiwagi 2004, Pei 2014, Guo 2015]
- 35 °C (assay at); Rhodococcus rhodochrous [Cheng 2018b]
- 35-40 °C; Rhodococcus pyridinivorans [Kohyama 2006]
- 37-45 °C; Mesorhizobium sp. [Feng 2008]
- 4 °C; Pseudomonas sp. [Duca 2014]
- 40 °C; Rhodococcus rhodochrous [Prasad 2009]
- 40 °C (H-NHase); Rhodococcus rhodochrous [Wieser 1998]
- 40-50 °C (hydration of thiacloprid); Sinorhizobium meliloti [Sun 2016b]
- 41 °C; Aplysina cavernicola [Lipowicz 2013]
- 45 °C; Rhodococcus sp. [Kaakeh 1991]
- 5 °C; Rhodococcus rhodochrous, Pseudomonas chlororaphis [Yamada 1996, Yamada 1986]
- 5 °C (bioconversion in cells in a bioreactor); Microbacterium imperiale [Cantarella 2011]
- 50 °C; Serratia marcescens [Jin 2010]
- 50 °C (30 min, nearly complete loss of activity of the native enzyme. Chimeric nitrile hydratases (SBpNHase) from the thermal sensitive nitrile hydratasese from Bordetella petrii and the relatively thermal-stable nitrile hydratases from Pseudonocardia thermophila (constructed by swapping the corresponding C-domains) retains 50% residual activity); Bordetella petrii [Sun 2016a]
- 50 °C (chimeric nitrile hydratases (SBpNHase) from the thermal sensitive nitrile hydratasese from Bordetella petrii and the relatively thermal-stable nitrile hydratases from Pseudonocardia thermophila (constructed by swapping the corresponding C-domains) retains 50% residual activity); Pseudonocardia thermophila [Sun 2016a]
- 55 °C (melting temperature of the native enzyme); Pseudonocardia thermophila [Sun 2016a]
- 60 °C; Aeribacillus pallidus [Chiyanzu 2010]
- the enzyme exhibits a high optimum temperature; Pseudonocardia thermophila [Miyanaga 2001]

Temperature range:
- maximal activity at 4°C, over 50% of maximal activity at temperatures of 10 to 20°C, the activity decreases significantly as the temperature increases above 20°C; Pseudomonas sp. [Duca 2014]
- 10-30 °C (79% of activity maximum at 10°C, 13% of activity maximum at 30°C); Pseudomonas chlororaphis [Nagasawa 1987b]
- 10-45 °C (activity range, profile overview); Pseudomonas putida [Pei 2014]
- 15-28 °C (10°C: 510.5 U/g DCW (dry cell weight), 28°C: 1209.8 U/g DCW (dry cell weight), 30°C: 1155.8 U/g DCW (dry cell weight), 40°C: 677.0 U/g DCW (dry cell weight)); Nocardia sp. [Wang 2007b]
- 15-35 °C (15°C: about 60% of maximal activity, 35°C: about 55% of maximal activity, temperature profile); Rhodococcus erythropolis [Choi 2008]
- 15-50 °C (15°C: about 50% of maximal activity, 50°C: about 60% of maximal activity); Klebsiella oxytoca [Guo 2015]
- 20 °C (maximal activity at 4°C, over 50% of maximal activity at temperatures of 10 to 20°C, the activity decreases significantly as the temperature increases above 20°C); Pseudomonas sp. [Duca 2014]
- 20-45 °C (at 30°C and 20°C the enzyme activity decreases by 13% and 26% of the maximal activity, respectively, the enzyme is inactive at 55-65°C, high activity at 45°C); Mesorhizobium sp. [Feng 2008]
- 20-60 °C (20°C: about 45% of maximal activity, 60°C: about 20% of maximal activity); Sinorhizobium meliloti [Sun 2016b]
- 25-50 °C (about 50% of activity maximum at 25°C, about 70% of activity maximum at 50°C); Pseudomonas chlororaphis [Nagasawa 1987b]
- 30-35 °C (optimum temperature for acetonitrile hydrolysis); Brevibacterium sp. [Bui 1984]
- 30-40 °C; Rhodococcus erythropolis [Brandao 2004]
- 30-60 °C (about 60% of activity maximum at 30°C, about 50% of activity maximum at 60°C); Rhodococcus sp. [Kaakeh 1991]
- 4-24 °C; Nocardia sp. [Wang 2006]

pI:
- 3.6; Arthrobacter sp. [Asano 1982]
- 4.2 (polyacrylamide isoelectrofocusing); Corynebacterium pseudodiphtheriticum [Li 1992]
- 5.75 (polyacrylamide isoelectrofocusing); Brevibacterium sp. [Duran 1992]

pH stability:
- 4-12 (nitrile hydratase cross-linked enzyme aggregates are stable at pH values 2-4 units below the optimum (pH 8.0) and still have a useful activity under these conditions, retains about 20% activity at pH 4, 40% activity at pH 5.0, 65% activity at pH 6.0, 90% activity at pH 7.0, 9.0 and 10.0, 85% activity at pH 12.0); Nitriliruptor alkaliphilus [Van Pelt 2009]
- 4-9 (the enzyme retains over 50% activity at pH 5.0 and pH 8.8, but loses activity below pH 4.0 or above pH 9.0); Mesorhizobium sp. [Feng 2008]
- 4.3-10.4 (at pH value of 4.3 and 10.4 enzyme activities are reduced to 24 and 25% of the maximum activity, respectively); Serratia marcescens [Jin 2010]
- 5-10 (the pH below 5 and above 10 drastically decreases the activity of purified NHase); Rhodococcus rhodochrous [Prasad 2009]
- 6-9 (20°C, 60 min, stable in this range, rapid loss of activity below pH 6.0 and above pH 9.0); Rhodococcus rhodochrous [Nagasawa 1991]
- 6-9 (25°C, 10 min, stable in this range, rapid loss of activity below pH 6.0 and above pH 9.0); Rhodococcus rhodochrous [Nagasawa 1991]
- 6-9 (93% activity is retained after storage at pH 6.0-9.0 for 12 h); Sinorhizobium meliloti [Sun 2016b]
- 6.5-8 (25°C, 90 min, stable); Corynebacterium pseudodiphtheriticum [Li 1992]
- 6.5-9.5; Agrobacterium tumefaciens [Kobayashi 1996]
- 7-11 (10°C, 30 min, purified enzyme, stable); Rhodococcus erythropolis [Choi 2008]
- 7-8 (highly unstable below pH 7.0); Rhodococcus sp. [Hjort 1990]
- 7-8 (purified recombinant enzyme, 25°C, highest stability at); Pseudomonas putida [Pei 2014]

Thermal stability:
- determination of thermal stability of thermophilic nitrile hydratases by molecular dynamics simulation using crystal structures with PDB ID 1UGQ. In 1UGQ, the absence of a charged residue decreases the thermal sensitivity of region B1, and the formation of a small beta-sheet containing a stable salt-bridge in C-beta-terminal significantly enhances the thermal stability; Pseudonocardia thermophila [Liu 2008]
- determination of thermal stability of thermophilic nitrile hydratases by molecular dynamics simulation using crystal structures with PDB ID 1V29. In 1V29, region A1 is stabilized by a wellorganized hook-hook like cluster with multiple salt-bridge interactions, region A2 is stabilized by two strong salt-bridge interactions of Glu52-Arg332 and Glu334-Arg332; Bacillus sp. (in: Bacteria) [Liu 2008]
- residual activity levels after heat shock and acrylamide immersion increase by 2.9fold and 1.1fold, respectively in nitrile hydratase-chaperone GroEL2 chimera compared with the single nitrile hydratase control; Rhodococcus ruber [Chen 2018]
- the enzyme is heat-stable; Rhodococcus rhodochrous [Yamada 1996]
- 10 °C (10 min, 22 mM n-butyric acid, stable); Pseudomonas chlororaphis [Nagasawa 1987b]
- 10 °C (half-life 16.5 h); Microbacterium imperiale [Cantarella 2004]
- 10 °C (pH 7.5, 10 min, stable); Corynebacterium sp. [Tani 1989]
- 10 °C (stable below); Rhodococcus sp. [Hjort 1990]
- 10-30 °C (at 10°C, strain ZA0707 exhibits a better operational stability than at 20°C and 30°C); Rhodococcus qingshengii [Lin 2011]
- 20 °C (10 min, 22 mM n-butyric acid, stable); Pseudomonas chlororaphis [Nagasawa 1987b]
- 20 °C (90 min, 60% loss of activity); Corynebacterium pseudodiphtheriticum [Li 1992]
- 20 °C (half-life 6.3 h); Microbacterium imperiale [Cantarella 2004]
- 20 °C (purified recombinant enzyme, over 60% activity remaining after 3 h); Pseudomonas putida [Pei 2014]
- 20-28 °C (when the hydration temperature is controlled at a relatively higher level such as 28°C, the total deactivation rate constant is about 2.8fold of that at 20°C); Rhodococcus sp. [Sun 2009]
- 20-45 °C (purified recombinant enzyme, 50% of maximal activity within this range. Half-lives of NHase F1 at 20°C, 25°C, 30°C, and 35°C are calculated as 5.1 h, 3.8 h, 2.2 h, and 1.2 h, respectively); Pseudomonas putida [Pei 2014]
- 20-50 °C (20 min, the stability of aggregated and immobilized enzyme is increased compared to enzyme in cell extract or whole cells); Rhodococcus sp. [van Pelt 2008]
- 25 °C (10 min, 22 mM n-butyric acid, 12.5% loss of activity); Pseudomonas chlororaphis [Nagasawa 1987b]
- 25 °C (5 min, unstable above); Rhodococcus sp. [Hjort 1990]
- 25 °C (half-life 3 h); Microbacterium imperiale [Cantarella 2004]
- 25 °C (no loss of activity); Agrobacterium tumefaciens [Kobayashi 1996]
- 25-50 °C (half-lives: 40°C: 2.3 h, 50°C: 0.98 h, 25°C: 6.31 h, 35°C: 5.45 h); Rhodococcus sp. [Wang 2007a]
- 30 °C (10 min, 22 mM n-butyric acid, 25% loss of activity); Pseudomonas chlororaphis [Nagasawa 1987b]
- 30 °C (4% loss of activity); Agrobacterium tumefaciens [Kobayashi 1996]
- 30 °C (6 h, about 10% loss of activity. 14 h, about 20% loss of activity); Klebsiella oxytoca [Guo 2015]
- 35 °C (1 hour, 10 mM methacrylonitrile stable up to this temperature); Arthrobacter sp., Pseudomonas chlororaphis, Agrobacterium tumefaciens, Pseudomonas putida [Asano 1982, Nagasawa 1987b, Kobayashi 1996, Payne 1997]
- 35 °C (10 min, 20% loss of activity); Arthrobacter sp. [Asano 1982]
- 35 °C (10 min, 22 mM n-butyric acid, 46.6% loss of activity); Pseudomonas chlororaphis [Nagasawa 1987b]
- 35 °C (12% loss of activity); Agrobacterium tumefaciens [Kobayashi 1996]
- 35 °C (6 h, about 30% loss of activity. 14 h, about 45% loss of activity); Klebsiella oxytoca [Guo 2015]
- 4-70 °C (highest stability at 4°C in thermal inactivation studies between 4°C and 50°C, the enzyme is inactivated immediately at 70°C); Rhodococcus equi [Rzeznicka 2010]
- 40 °C (1 h, stable up to); Sinorhizobium meliloti [Sun 2016b]
- 40 °C (10 min, 22 mM n-butyric acid, 94.3% loss of activity); Pseudomonas chlororaphis [Nagasawa 1987b]
- 40 °C (2 h, about 50% loss of activity. 8 h, about 80% loss of activity); Klebsiella oxytoca [Guo 2015]
- 40 °C (58% loss of activity); Agrobacterium tumefaciens [Kobayashi 1996]
- 40 °C (pH 7.5, 10 min, stable); Corynebacterium sp. [Tani 1989]
- 40 °C (stable up to); Brevundimonas diminuta [Kohyama 2006]
- 40-50 °C (half-life is 2 h at 40°C and 0.5 h at 50°C, below and above 40°C NHase activity decreases drastically); Rhodococcus rhodochrous [Prasad 2009]
- 45 °C (30 min, about 55% loss of activity. 5 h, about 85% loss of activity); Klebsiella oxytoca [Guo 2015]
- 45 °C (5 min, complete loss of activity); Brevibacterium sp. [Moreau 1993]
- 45 °C (93.9% loss of activity); Agrobacterium tumefaciens [Kobayashi 1996]
- 45 °C (pH 7.5, 10 min, 60% loss of activity); Corynebacterium sp. [Tani 1989]
- 45 °C (purified enzyme, stable up to); Mesorhizobium sp. [Feng 2008]
- 5 °C (half-life 38.5 h); Microbacterium imperiale [Cantarella 2004]
- 5-37 °C (mutant protein W47E shows higher thermo-stability than recombinant NHase with modified start codon only); Nocardia sp. [Yu 2006]
- 5-40 °C (30 min, the purified enzyme is stable up to 25°C, inactivation at 40°C); Rhodococcus erythropolis [Choi 2008]
- 50 °C (1 h, 85% loss of activity); Sinorhizobium meliloti [Sun 2016b]
- 50 °C (10 min, 60% loss of activity high-molecular weight nitrile hydratase); Rhodococcus rhodochrous [Lan 2017]
- 50 °C (40 min, 40% loss of activity low-molecular weight nitrile hydratase); Rhodococcus rhodochrous [Lan 2017]
- 50 °C (60 min, about 80% loss of activity); Rhodococcus sp. [Kaakeh 1991]
- 50 °C (90 min, complete loss of activity); Corynebacterium pseudodiphtheriticum [Li 1992]
- 50 °C (97.7% loss of activity); Agrobacterium tumefaciens [Kobayashi 1996]
- 50 °C (below, stable, H-NHase); Rhodococcus rhodochrous [Wieser 1998]
- 50 °C (stable up to, 30 min, pH 7.0, 44 mM n-butyric acid); Rhodococcus rhodochrous [Nagasawa 1991]
- 50 °C (t1/2: 26 min (subunit-fused wild-type nitrile hydratase), 36 min (beta-subunit mutant enzyme A119D), 32 min (beta-subunit mutant enzyme V139A), 34 min (beta-subunit mutant enzyme N141G), 13 min (beta-subunit mutant enzyme T148G), 32 min (beta-subunit mutant enzyme R149G), 40 min (beta-subunit mutant enzyme M150C), 29 min (beta-subunit mutant enzyme G156M), 30 min (beta-subunit mutant enzyme G156S), 25 min (beta-subunit mutant enzyme G156Q), 24 min (beta-subunit mutant enzyme G156N), 32 min (beta-subunit mutant enzyme G156E), 23 min (beta-subunit mutant enzyme H165G), 32 min (beta-subunit mutant enzyme T173Y), 38 min (beta-subunit mutant enzyme T173F), 24 min (beta-subunit mutant enzyme V188G), above 60 min (beta-subunit mutant enzyme S189E), 28 min (beta-subunit mutant enzyme Q198G)); Pseudomonas putida [Xia 2018]
- 50 °C (wild-type enzyme, 30 min, deactivation, enzyme fused to self-assembling amphipathic peptide ELK16 (LELELKLKLELELKLK) retains 30% activity, and SAP-NHase-1 N-terminally fused to self-assembling amphipathic peptide EAK16 (AEAEAKAKAEAEAKAK) retains 45% activity, C-terminally fused enzyme SAP-NHase-10 50% activity. Treatment with buffer containing 10% acrylamide increases the thermostability so that the wild-type retains 30% activity, and the fused enzymes SAP-NHase-1, SAP-NHase-2, and SAP-NHase-10 retain 52%, 42%, and 55% activity, respectively); Pseudomonas putida [Liu 2014]
- 50-60 °C (the activity is not retained for more than 20 min at temperatures above 50°C for the soluble enzyme, at 60°C the half-life of the immobilized NHase (Eupergit C with 1-ethyl-3-(dimethylamino-propyl) carbodiimide) is 330 min as compared with 54.5 min for the soluble enzyme. Eupergit C-immobilized NHase shows 80% residual activity after 90 min at 60°C); Aeribacillus pallidus [Chiyanzu 2010]
- 50-65 °C (the enzyme activity gradually reduces with the further increase of temperature from 50 to 65°C, the thermostability of NHase is comparatively good under 50°C, while the enzyme activity is obviously lost when the cells are preincubated over 50°C); Serratia marcescens [Jin 2010]

References:
[Asano 1982] Asano, Y.; Fujishiro, K.; Tani, Y.; Yamada, H. Aliphatic nitrile hydratase from Arthrobacter sp. J-1. Purification and characterization (1982), Agric. Biol. Chem., 46, 1165-1174.
[Amarant 1989] Amarant, T.; Vered, Y.; Bohak, Z. Substrates and inhibitors of the nitrile hydratase and amidase of Corynebacterium nitrilophilus (1989), Biotechnol. Appl. Biochem., 11, 49-59.
[Hjort 1990] Hjort, C.M.; Godtfredsen, S.E.; Emborg, C. Isolation and characterization of a nitrile hydratase from Rhodococcus sp. (1990), J. Chem. Technol. Biotechnol., 48, 217-226.
[Bui 1984] Bui, K.; Fradet, H.; Arnaud, A.; Galzy, P. A nitrile hydratase with a wide substrate spectrum produces by a Brevibacterium sp. (1984), J. Gen. Microbiol., 130, 89-93.
[Li 1992] Li, W.Z.; Zhang, Y.Q.; Yang, H.F. Formation and purification of nitrile hydratase from Corynebacterium pseudodiphteritium ZBB-41 (1992), Appl. Biochem. Biotechnol., 36, 171-181.
[Nagasawa 1986] Nagasawa, T.; Ryuno, K.; Yamada, H. Nitrile hydratase of Brevibacterium R312 -Purification and characterization- (1986), Biochem. Biophys. Res. Commun., 139, 1305-1312.
[Kaakeh 1991] Kaakeh, M.R.; Legras, J.L.; Duran, R.; Chion, Ch.K.N.C.K.; Arnaud, A.; Galzy, P. Purification and properties of the nitrile hydratase of a new strain of Rhodococcus sp. (1991), Zentralbl. Mikrobiol., 146, 89-98.
[Moreau 1993] Moreau, J.L.; Azza, S.; Arnaud, A.; Galzy, P. Purification and characterization of nitrile hydratase of a mutant strain of Brevibacterium sp. (1993), J. Basic Microbiol., 33, 323-329.
[Duran 1992] Duran, R.; Chion, C.K.N.C.K.; Bigey, F.; Arnaud, A.; Galzy, P. The N-terminal amino acid sequences of Brevibacterium sp. R312 nitrile hydratase (1992), J. Basic Microbiol., 32, 13-19.
[Tani 1989] Tani, Y.; Kurihara, M.; Nishise, H. Characterization of nitrile hydratase and amidase, which are responsible for the conversion of dinitriles to mononitriles from Corynebacterium sp. (1989), Agric. Biol. Chem., 53, 3151-3158.
[Nagasawa 1991] Nagasawa, T.; Takeuchi, K.; Yamada, H. Characterization of a new cobalt-containing nitrile hydratase purified from urea-induced cells of Rhodococcus rhodochrous J1 (1991), Eur. J. Biochem., 196, 581-589.
[Nagasawa 1987b] Nagasawa, T.; Nanba, H.; Ryuno, K.; Takeuchi, K.; Yamada, H. Nitrile hydratase of Pseudomonas chlororaphis B23. Purification and characterization (1987), Eur. J. Biochem., 162, 691-698.
[Yamada 1996] Yamada, H.; Kobayashi, M. Nitrile hydratase and its application to industrial production of acrylamide (1996), Biosci. Biotechnol. Biochem., 60, 1391-1400.
[Wieser 1998] Wieser, M.; Takeuchi, K.; Wada, Y.; Yamada, H.; Nagasawa, T. Low-molecular-mass nitrile hydratase from Rhodococcus rhodochrous J1: purification, substrate specificity and comparison with the analogous high-molecular-mass enzyme (1998), FEMS Microbiol. Lett., 169, 17-22.
[Kobayashi 1996] Kobayashi, M.; Fujita, T.; Shimizu, S. Hyperinduction of nitrile hydratase acting on indole-3-acetonitrile in Agrobacterium tumefaciens (1996), Appl. Microbiol. Biotechnol., 45, 176-181.
[Payne 1997] Payne, M.S.; Wu, S.; Fallon, R.D.; Tudor, G.; Stieglitz, B.; Turner, I.M., Jr.; Nelson, M.J. A stereoselective cobalt-containing nitrile hydratase (1997), Biochemistry, 36, 5447-5454.
[Pereira 1998] Pereira, R.A.; Graham, D.; Rainey, F.A.; Cowan, D.A. A novel thermostable nitrile hydratase (1998), Extremophiles, 2, 347-357.
[Tauber 2000] Tauber, M.M.; Cavaco-Paulo, A.; Robra, K.; Gubitz, G.M. Nitrile hydratase and amidase from Rhodococcus rhodochrous hydrolyze acrylic fibers and granular polyacrylonitriles (2000), Appl. Environ. Microbiol., 66, 1634-1638.
[Miyanaga 2004] Miyanaga, A.; Fushinobu, S.; Ito, K.; Shoun, H.; Wakagi, T. Mutational and structural analysis of cobalt-containing nitrile hydratase on substrate and metal binding (2004), Eur. J. Biochem., 271, 429-438.
[Yamada 1986] Yamada, H.; Ryono, K.; Nagasawa, T.; Enomoto, K.; Watanabe, I. Optimum culture conditions for production of Pseudomonas chlororaphis B23 of uitril hydratase (1986), Agric. Biol. Chem., 50, 2859-2865.
[Kohyama 2006] Kohyama, E.; Yoshimura, A.; Aoshima, D.; Yoshida, T.; Kawamoto, H.; Nagasawa, T. Convenient treatment of acetonitrile-containing wastes using the tandem combination of nitrile hydratase and amidase-producing microorganisms (2006), Appl. Microbiol. Biotechnol., 72, 600-606.
[Cantarella 2004] Cantarella, M.; Cantarella, L.; Gallifuoco, A.; Frezzini, R.; Spera, A.; Alfani, F. A study in UF-membrane reactor on activity and stability of nitrile hydratase from Microbacterium imperiale CBS 498-74 resting cells for propionamide production (2004), J. Mol. Catal. B, 29, 105-113.
[Kashiwagi 2004] Kashiwagi, M.; Fuhshuku, K.I.; Sugai, T. Control of the nitrile-hydrolyzing enzyme activity in Rhodococcus rhodochrous IFO 15564: preferential action of nitrile hydratase and amidase depending on the reaction condition factors and its application to the one-pot preparation of amides from aldehydes (2004), J. Mol. Catal. B, 29, 249-258.
[Brandao 2004] Brandao, P.F.B.; Verseck, S.; Syldatk, C. Bioconversion of D,L-tert-leucine nitrile to D-tert-leucine by recombinant cells expressing nitrile hydratase and D-selective amidase (2004), Life Sci., 4, 547-556.
[Wang 2006] Wang, Y.J.; Zheng, Y.G.; Zheng, R.C.; Shen, Y.C. Stability study on the nitrile hydratase of Nocardia sp. 108: From resting cells to crude enzyme preparation (2006), Appl. Biochem. Microbiol., 42, 384-387.
[Song 2007b] Song, L.; Wang, M.; Yang, X.; Qian, S. Purification and characterization of the enantioselective nitrile hydratase from Rhodococcus sp. AJ270 (2007), Biotechnol. J., 2, 717-724.
[Song 2007c] Song, L.; Yuan, H.J.; Coffey, L.; Doran, J.; Wang, M.X.; Qian, S.; OReilly, C. Efficient expression in E. coli of an enantioselective nitrile hydratase from Rhodococcus erythropolis (2007), Biotechnol. Lett., 30, 755-762.
[Wang 2007a] Wang, C.; Zhang, G.; Xu, X.; Li, C. Inducing expression and reaction characteristic of nitrile hydratase from Rhodococcus sp. SHZ-1 (2007), Chin. J. Chem. Engin., 15, 573-578.
[Yeom 2007] Yeom, S.; Kim, H.; Oh, D. Enantioselective production of 2,2-dimethylcyclopropane carboxylic acid from 2,2-dimethylcyclopropane carbonitrile using the nitrile hydratase and amidase of Rhodococcus erythropolis ATCC 25544 (2007), Enzyme Microb. Technol., 41, 842-848.
[Sari 2007] Sari, M.A.; Jaouen, M.; Saroja, N.R.; Artaud, I. Influence of cobalt substitution on the activity of iron-type nitrile hydratase: are cobalt type nitrile hydratases regulated by carbon monoxide? (2007), J. Inorg. Biochem., 101, 614-622.
[Yu 2006] Yu, H.; Shi, Y.; Luo, H.; Tian, Z.; Zhu, Y.; Shen, Z. An over expression and high efficient mutation system of a cobalt-containing nitrile hydratase (2006), J. Mol. Catal. B, 43, 80-85.
[Okamoto 2007] Okamoto, S.; Eltis, L.D. Purification and characterization of a novel nitrile hydratase from Rhodococcus sp. RHA1 (2007), Mol. Microbiol., 65, 828-838.
[Wang 2007b] Wang, Y.; Zheng, Y.; Xue, J.; Shen, Y. Characterization of nitrile hydratation catalyzed by Nocardia sp. 108 (2007), World J. Microbiol. Biotechnol., 23, 355-362.
[Kamble 2008] Kamble, A.; Banerjee, U.C. Optimization of crucial reaction conditions for the production of nicotinamide by nitrile hydratase using response surface methodology (2008), Appl. Biochem. Biotechnol., 151, 143-150.
[van Pelt 2008] van Pelt, S.; Quignard, S.; Kubac, D.; Sorokin, D.Y.; van Rantwijk, F.; Sheldon, R.A. Nitrile hydratase CLEAs: The immobilization and stabilization of an industrially important enzyme (2008), Green Chem., 10, 395-400.
[O'Toole 2009] O'Toole, M.G.; Bennett, B.; Mashuta, M.S.; Grapperhaus, C.A. Substrate binding preferences and pK(a) determinations of a nitrile hydratase model complex: variable solvent coordination to [(bmmp-TASN)Fe]OTf (2009), Inorg. Chem., 48, 2300-2308.
[Taniguchi 2008] Taniguchi, K.; Murata, K.; Murakami, Y.; Takahashi, S.; Nakamura, T.; Hashimoto, K.; Koshino, H.; Dohmae, N.; Yohda, M.; Hirose, T.; Maeda, M.; Odaka, M. Novel catalytic activity of nitrile hydratase from Rhodococcus sp. N771 (2008), J. Biosci. Bioeng., 106, 174-179.
[Choi 2008] Choi, Y.H.; Uhm, K.; Kim, H. Biochemical characterization of Rhodococcus erythropolis N'4 nitrile hydratase acting on 4-chloro-3-hydroxybutyronitrile (2008), J. Mol. Catal. B, 55, 157-163.
[Liu 2008] Liu, J.; Yu, H.; Shen, Z. Insights into thermal stability of thermophilic nitrile hydratases by molecular dynamics simulation (2008), J. Mol. Graph. Model., 27, 529-535.
[Feng 2008] Feng, Y.; Chen, P.; Wen, F.; Hsiao, W.; Lee, C. Nitrile hydratase from Mesorhizobium sp. F28 and its potential for nitrile biotransformation (2008), Process Biochem., 43, 1391-1397.
[Van Pelt 2009] Van Pelt, S.; Van Rantwijk, F.; Sheldon, R. Synthesis of aliphatic (S)-alpha-hydroxycarboxylic amides using a one-pot bienzymatic cascade of immobilised oxynitrilase and nitrile hydratase (2009), Adv. Synth. Catal., 351, 397-404.
[Rzeznicka 2010] Rzeznicka, K.; Schaetzle, S.; Boettcher, D.; Klein, J.; Bornscheuer, U.T. Cloning and functional expression of a nitrile hydratase (NHase) from Rhodococcus equi TG328-2 in Escherichia coli, its purification and biochemical characterisation (2010), Appl. Microbiol. Biotechnol., 85, 1417-1425.
[Ma 2010] Ma, Y.; Yu, H.; Pan, W.; Liu, C.; Zhang, S.; Shen, Z. Identification of nitrile hydratase-producing Rhodococcus ruber TH and characterization of an amiE-negative mutant (2010), Biores. Technol., 101, 285-291.
[Sun 2009] Sun, X.; Yy, H.; Shen, Z. Deactivation kinetics of nitrile hydratase in free resting cells (2009), Chin. J. Chem. Engin., 17, 822-828.
[Prasad 2009] Prasad, S.; Raj, J.; Bhalla, T. Purification of a hyperactive nitrile hydratase from resting cells of Rhodococcus rhodochrous PA-34 (2009), Indian J. Microbiol., 49, 237-242.
[Chiyanzu 2010] Chiyanzu, I.; Cowan, D.; Burton, S. Immobilization of Geobacillus pallidus RAPc8 nitrile hydratase (NHase) reduces substrate inhibition and enhances thermostability (2010), J. Mol. Catal. B, 63, 109-115.
[Black 2010] Black, G.; Gregson, T.; McPake, C.; Perry, J.; Zhang, M. Biotransformation of nitriles using the solvent-tolerant nitrile hydratase from Rhodopseudomonas palustris CGA009 (2010), Tetrahedron Lett., 51, 1639-1641.
[Jin 2010] Jin, L.; Liu, Z.; Zheng, Y.; Shen, Y. Identification and characterization of Serratia marcescens ZJB-09104, a nitrile-converting bacterium (2010), World J. Microbiol. Biotechnol., 26, 817-823.
[Zhou 2010] Zhou, Z.; Hashimoto, Y.; Cui, T.; Washizawa, Y.; Mino, H.; Kobayashi, M. Unique biogenesis of high-molecular mass multimeric metalloenzyme nitrile hydratase: intermediates and a proposed mechanism for self-subunit swapping maturation (2010), Biochemistry, 49, 9638-9648.
[Brodkin 2011] Brodkin, H.R.; Novak, W.R.; Milne, A.C.; DAquino, J.A.; Karabacak, N.M.; Goldberg, I.G.; Agar, J.N.; Payne, M.S.; Petsko, G.A.; Ondrechen, M.J.; Ringe, D. Evidence of the participation of remote residues in the catalytic activity of Co-type nitrile hydratase from Pseudomonas putida (2011), Biochemistry, 50, 4923-4935.
[Lin 2011] Lin, Z.; Zheng, R.; Zheng, Y.; Shen, Y. Biosynthesis of 2-amino-2,3-dimethylbutyramide by nitrile hydratase from a newly isolated cyanide-resistant strain of Rhodococcus qingshengii (2011), Biotechnol. Lett., 33, 1809-1813.
[Cantarella 2010] Cantarella, L.; Gallifuoco, A.; Malandra, A.; Martinkova, L.; Pasquarelli, F.; Spera, A.; Cantarella, M. Application of continuous stirred membrane reactor to 3-cyanopyridine bioconversion using the nitrile hydratase-amidase cascade system of Microbacterium imperiale CBS 498-74 (2010), Enzyme Microb. Technol., 47, 64-70.
[Cantarella 2011] Cantarella, L.; Gallifuoco, A.; Malandra, A.; Martinkova, L.; Spera, A.; Cantarella, M. High-yield continuous production of nicotinic acid via nitrile hydratase-amidase cascade reactions using cascade CSMRs (2011), Enzyme Microb. Technol., 48, 345-350.
[Lin 2012] Lin, Z.J.; Zheng, R.C.; Wang, Y.J.; Zheng, Y.G.; Shen, Y.C. Enzymatic production of 2-amino-2,3-dimethylbutyramide by cyanide-resistant nitrile hydratase (2012), J. Ind. Microbiol. Biotechnol., 39, 133-141.
[Vejvoda 2011] Vejvoda, V.; Martinkova, L.; Vesela, A.; Kaplan, O.; Lutz-Wahl, S.; Fischer, L.; Uhnakova, B. Biotransformation of nitriles to hydroxamic acids via a nitrile hydratase-amidase cascade reaction (2011), J. Mol. Catal. B, 71, 51-55.
[Kamble 2010] Kamble, A.L.; Meena, V.S.; Banerjee, U.C. Effect of agitation and aeration on the production of nitrile hydratase by Rhodococcus erythropolis MTCC 1526 in a stirred tank reactor (2010), Lett. Appl. Microbiol., 51, 413-420.
[Kobayashi 1995] Kobayashi, M.; Suzuki, T.; Fujita, T.; Masuda, M.; Shimizu, S. Occurrence of enzymes involved in biosynthesis of indole-3-acetic acid from indole-3-acetonitrile in plant-associated bacteria, Agrobacterium and Rhizobium (1995), Proc. Natl. Acad. Sci. USA, 92, 714-718.
[Duca 2014] Duca, D.; Rose, D.R.; Glick, B.R. Characterization of a nitrilase and a nitrile hydratase from Pseudomonas sp. UW4 that converts indole-3-acetonitrile to produce indole-3-acetic acid (2014), Appl. Environ. Microbiol., 80, 4640-4649.
[Miyanaga 2001] Miyanaga, A.; Fushinobu,S.; Ito, K.; Wakagi, T. Crystal structure of cobalt-containing nitrile hydratase (2001), Biochem. Biophys. Res. Commun., 288, 1169-1174.
[Cui 2014] Cui, Y.; Cui, W.; Liu, Z.; Zhou, L.; Kobayashi, M.; Zhou, Z. Improvement of stability of nitrile hydratase via protein fragment swapping (2014), Biochem. Biophys. Res. Commun., 450, 401-408.
[Nelp 2014] Nelp, M.T.; Astashkin, A.V.; Breci, L.A.; McCarty, R.M.; Bandarian, V. The alpha subunit of nitrile hydratase is sufficient for catalytic activity and post-translational modification (2014), Biochemistry, 53, 3990-3994.
[Martinez 2014] Martinez, S.; Wu, R.; Sanishvili, R.; Liu, D.; Holz, R. The active site sulfenic acid ligand in nitrile hydratases can function as a nucleophile (2014), J. Am. Chem. Soc., 136, 1186-1189.
[Gumataotao 2013] Gumataotao, N.; Kuhn, M.L.; Hajnas, N.; Holz, R.C. Identification of an active site-bound nitrile hydratase intermediate through single turnover stopped-flow spectroscopy (2013), J. Biol. Chem., 288, 15532-15536.
[Liu 2014] Liu, Y.; Cui, W.; Liu, Z.; Cui, Y.; Xia, Y.; Kobayashi, M.; Zhou, Z. Enhancement of thermo-stability and product tolerance of Pseudomonas putida nitrile hydratase by fusing with self-assembling peptide (2014), J. Biosci. Bioeng., 118, 249-252.
[Chen 2012] Chen, J.; Yu, H.; Liu, C.; Liu, J.; Shen, Z. Improving stability of nitrile hydratase by bridging the salt-bridges in specific thermal-sensitive regions (2012), J. Biotechnol., 164, 354-362.
[Pei 2014] Pei, X.; Yang, L.; Xu, G.; Wang, Q.; Wu, J. Discovery of a new Fe-type nitrile hydratase efficiently hydrating aliphatic and aromatic nitriles by genome mining (2014), J. Mol. Catal. B, 99, 26-33.
[Lipowicz 2013] Lipowicz, B.; Hanekop, N.; Schmitt, L.; Proksch, P. An aeroplysinin-1 specific nitrile hydratase isolated from the marine sponge Aplysina cavernicola (2013), Mar. Drugs, 11, 3046-3067.
[Sun 2016a] Sun, W.; Zhu, L.; Chen, X.; Wu, L.; Zhou, Z.; Liu, Y. The stability enhancement of nitrile hydratase from Bordetella petrii by swapping the C-terminal domain of beta subunit (2016), Appl. Biochem. Biotechnol., 178, 1481-1487 .
[Guo 2015] Guo, F.; Wu, J.; Yang, L.; Xu, G. Overexpression of a nitrile hydratase from Klebsiella oxytoca KCTC 1686 in Escherichia coli and its biochemical characterization (2015), Biotechnol. Bioprocess Eng., 20, 995-1004 .
[Chen 2018] Chen, Y.; Jiao, S.; Wang, M.; Chen, J.; Yu, H. A novel molecular chaperone GroEL2 from Rhodococcus ruber and its fusion chimera with nitrile hydratase for co-enhanced activity and stability (2018), Chem. Eng. Sci., 192, 235-243 .
[Xia 2018] Xia, Y.; Cui, W.; Cheng, Z.; Peplowski, L.; Liu, Z.; Kobayashi, M.; Zhou, Z. Improving the thermostability and catalytic efficiency of the subunit-fused nitrile hydratase by semi-rational engineering (2018), ChemCatChem, 10, 1370-1375 .
[Cheng 2018b] Cheng, Z.; Cui, W.; Xia, Y.; Peplowski, L.; Kobayashi, M.; Zhou, Z. Modulation of nitrile hydratase regioselectivity towards dinitriles by tailoring the substrate binding pocket residues (2018), ChemCatChem, 10, 449-458 .
[Lan 2017] Lan, Y.; Zhang, X.; Liu, Z.; Zhou, L.; Shen, R.; Zhong, X.; Cui, W.; Zhou, Z. Overexpression and characterization of two types of nitrile hydratases from Rhodococcus rhodochrous J1 (2017), PLoS ONE, 12, e0179833 .
[Sun 2016b] Sun, S.; Lu, T.; Yang, W.; Guo, J.; Rui, X.; Mao, S.; Zhou, L.; Dai, Y. Characterization of a versatile nitrile hydratase of the neonicotinoid thiacloprid-degrading bacterium Ensifer meliloti CGMCC 7333 (2016), RSC Adv., 6, 15501-15508 .